MNXR159189: N-acetylmuramoyl-L-alanyl-D-glutamyl-L-lysyl-D-alanyl-D-alanine-diphosphoundecaprenyl-N-acetylglucosamine:glycine transferase

Reaction: Ditrans,octacis-undecaprenyldiphospho-N-acetyl-(N-acetyl-beta-D-glucosaminyl)muramoyl-L-alanyl-gamma-D-glutamyl-L-lysyl-D-alanyl-D-alanine (MNXM1093276) + glycine (MNXM29) = Ditrans,octacis-undecaprenyldiphospho-N-acetyl-(N-acetylglucosaminyl)muramoyl-L-alanyl-gamma-D-isoglutaminyl-L-lysyl-(N6-glycyl)-D-alanyl-D-alanine (MNXM1093277) + H2O (WATER)
Not balanced or not checked.

The same reaction in each source database:
- BiGG LIP2GT (N-acetylmuramoyl-L-alanyl-D-glutamyl-L-lysyl-D-alanyl-D-alanine-diphosphoundecaprenyl-N-acetylglucosamine:glycine transferase): H2O H2O + Ditrans,octacis-undecaprenyldiphospho-N-acetyl-(N-acetylglucosaminyl)muramoyl-L-alanyl-gamma-D-isoglutaminyl-L-lysyl-(N6-glycyl)-D-alanyl-D-alanine = Glycine + 2 H+ + Ditrans,octacis-undecaprenyldiphospho-N-acetyl-(N-acetyl-beta-D-glucosaminyl)muramoyl-L-alanyl-gamma-D-glutamyl-L-lysyl-D-alanyl-D-alanine
